L-threonine biosynthesis in Rhodopseudomonas palustris (strain TIE-1)

Class: Amino-acid biosynthesis

Sub-pathway: L-threonine from L-aspartate
Step 4 of 5: Homoserine kinase, gene thrB (Rpal_4750), UniProt B3Q6U2, EC 2.7.1.39
  L-homoserine + ATP = O-phospho-L-homoserine + ADP + H(+) [RHEA:13985]
  Evidence for the pathway: by sequence model
